Compound: 1,6-Dimethylnaphthalene
KEGG compound C14217

## Properties
* Formula: C12H12
* Exact mass: 156.0939
* Mol weight: 156.2237

## Cross-references
* CAS: 575-43-9
* PubChem: 7847027
* ChEBI: 34065
* NIKKAJI: J53.716K
